phenylethylamine degradation I

Organism: Escherichia coli K-12 MG1655
Source: EcoCyc 27.1

Identifier: 2PHENDEG-PWY
Pathway class: Phenylethylamine Degradation
Part of: superpathway of phenylethylamine degradation
Linked pathways: phenylacetate -> phenylacetate degradation I (aerobic)
Evidence: experimental
References: PMID 3309152

Summary:
Through a two-step process, E. coli is able to use 2-phenylethylamine as a sole carbon and energy source although this capability is strain dependent. E. coli K-10, a derivative of K-12, is able to grow on phenylethylamine as a sole carbon and energy source at 30oC but not at 37oC [PMID 3309152]. E. coli K-12 MG1655 and W3110 can both use phenylethylamine as a sole carbon or nitrogen source but the K-12 strain CSH7 cannot [PMID 23913322]. The first enyme of the pathway is the TynA copper monoamine oxidase which has a high specificity for phenylethylamine [PMID 9109378]. TynA is located in the periplasm which may serve to reduce the amount of toxic hydrogen peroxide entering the cytoplasm. Phenylacetaldehyde, produced in the periplasm must then cross the inner membrane before it is oxidised by a cytosolic dehydrogenase. The transport protein responsible for this has not been identified. 

Hydrogen peroxide readily diffuses across the outer membrane in E. coli K-12 [PMID 23913322]. Growth of the bacteria on phenylethylamine also induces the OxyR response and the production of hydrogen peroxide scavenging enzymes [PMID 23913322].

Reactions in order:
1. H2O + oxygen + 2-phenylethylamine => phenylacetaldehyde + ammonium + hydrogen peroxide (EC 1.4.3.21, 1.4.3.4; RXN-10817; location: periplasmic space (sensu Gram-negative Bacteria))
   enzyme: phenylethylamine oxidase, encoded by tynA (b1386); cofactors: topaquinone, Cu2+; inhibited by hydroxylamine, semicarbazide, pargyline, clorgyline, Hg2+, isoniazid, phenelzine, iproniazid; evidence: experimental, PMID 3309152, 7765483. Note: Purified, recombinant enzyme was shown to oxidize a variety of primary amines at differing relative rates, with tyramine (100%), phenylethylamine (96.1%) and tryptamine (88.3%) being highest. Diamines and polyamines were not oxidized [PMID 7765483]. Note that some of the monoamine oxidase inhibitors shown here were assayed using tyramine as substrate [PMID 7765483].
2. phenylacetaldehyde [out] => phenylacetaldehyde [in] (TRANS-RXN0-284; location: inner membrane (sensu Gram-negative Bacteria))
   no enzyme is linked to this step in the database
3. H2O + NAD+ + phenylacetaldehyde => 2 H+ + NADH + phenylacetate (EC 1.2.1.39; PHENDEHYD-RXN)
   enzyme: phenylacetaldehyde dehydrogenase, encoded by feaB (b1385); inhibited by phenylacetaldehyde; Km NADP+ 220 µM, 1-hexanal 5.6 µM, 1-heptanal 6.6 µM, (4-hydroxyphenyl)acetaldehyde 4 µM, 3,4-dihydroxyphenylacetaldehyde 6 µM, phenylacetaldehyde 11.6 µM, NAD+ 35 µM, phenylacetaldehyde 7 µM; kcat NADP+ 9 /s, 1-hexanal 21.8333 /s, 1-heptanal 26.6667 /s, NAD+ 20.17 /s, phenylacetaldehyde 96.8 /s; evidence: experimental, PMID 9109378, 9043126, 16731973, 21332126. Note: The enzyme in [PMID 9109378] was purified from E. coli W.  The enzyme can use both NAD+ and NADP+ as a cosubstrate, but has a preference for NAD+ [PMID 16731973].

Genes (2): tynA, feaB
